Relations of Homo sapiens PPP3R2 in HumanCyc, through Pathway Commons
These relations were computed from reaction records, so a cited paper may support only one of the underlying steps.

PPP3R2 catalyses a step that precedes the step catalysed by GALNT1 [PMID 7592619, 8690719]; GALNT10; GALNT11; GALNT12; GALNT13; GALNT14; GALNT15; GALNT16; GALNT17; GALNT18; GALNT2; GALNT3; GALNT4; GALNT5; GALNT6; GALNT7; GALNT8; GALNT9; GALNTL6; OGT [PMID 2137449]; SELENOO [PMID 30270044].